PNRC2: innate immunity interactions
Curated in InnateDB. Organism: Homo sapiens.

RORA physically associates with PNRC2 (physical association). two hybrid, PMID 15604093